EC 6.5.1.8: 3'-phosphate/5'-hydroxy nucleic acid ligase (BRENDA) (part 2 of 2)
Reaction: (ribonucleotide)n-2',3'-cyclophosphate + 5'-hydroxy-(ribonucleotide)m + GTP + H2O = (ribonucleotide)n+m + GMP + diphosphate

Kosmaczewski, S.; Han, S.; Han, B.; Meyer, B.; Baig, H.; Athar, W.; Lin-Moore, A.; Koelle, M.; Hammarlund, M. RNA ligation in neurons by RtcB inhibits axon regeneration (2015), Proc. Natl. Acad. Sci. USA, 112, 8451-8456 .
Organisms: Caenorhabditis elegans
Natural substrates and products: (ribonucleotide)n-2',3'-cyclophosphate + 5'-hydroxy-(ribonucleotide)m + GTP + H2O -> (ribonucleotide)n+m + GMP + diphosphate; (ribonucleotide)n-3'-phosphate + 5'-hydroxy-(ribonucleotide)m + GTP -> (ribonucleotide)n+m + GMP + diphosphate
Activators (+): archease
Function: physiological function (the enzyme is a critical regulator of neuronal growth potential and inhibits axon regeneration)
Expression: up-regulated (the enzyme is enriched at axon termini after nerve injury)
Source tissue: neuron
Names used: rtcB

Nandy, A.; Saenz-Mendez, P.; Gorman, A.M.; Samali, A.; Eriksson, L.A. Homology model of the human tRNA splicing ligase RtcB (2017), Proteins, 85, 1983-1993 .
Organisms: Homo sapiens
Protein: RTCB (Q9Y3I0)
Natural substrates and products: (ribonucleotide)n-2',3'-cyclophosphate + 5'-hydroxy-(ribonucleotide)m + GTP + H2O -> (ribonucleotide)n+m + GMP + diphosphate
Cofactors: GTP
Metals and ions: Mn2+ (required)
Function: physiological function (the enzyme operates during the unfolded protein response)
Variants: C122A (the mutant does not bind Mn2+)
Names used: rtcB; tRNA splicing ligase

Remus, B.S.; Schwer, B.; Shuman, S. Characterization of the tRNA ligases of pathogenic fungi Aspergillus fumigatus and Coccidioides immitis (2016), RNA, 22, 1500-1509 .
Organisms: Aspergillus fumigatus, Coccidioides immitis, Coccidioides immitis RS
Protein: AFUA_1G09690 (Q4WTD4) [Aspergillus fumigatus]; CIMG_10259 (J3K151) [Coccidioides immitis, Coccidioides immitis RS]
Natural substrates and products: (ribonucleotide)n-2',3'-cyclophosphate + 5'-hydroxy-(ribonucleotide)m + GTP + H2O -> (ribonucleotide)n+m + GMP + diphosphate [Coccidioides immitis, Aspergillus fumigatus, Coccidioides immitis RS]
Substrates and products: (ribonucleotide)n-2',3'-cyclophosphate + 5'-hydroxy-(ribonucleotide)m + ATP + H2O -> (ribonucleotide)n+m + AMP + diphosphate (about 60% activity with 0.1 mM ATP compared to GTP) [Coccidioides immitis, Coccidioides immitis RS]; (ribonucleotide)n-2',3'-cyclophosphate + 5'-hydroxy-(ribonucleotide)m + ATP + H2O -> (ribonucleotide)n+m + AMP + diphosphate (about 78% activity with 0.1 mM ATP compared to GTP) [Aspergillus fumigatus]; (ribonucleotide)n-2',3'-cyclophosphate + 5'-hydroxy-(ribonucleotide)m + CTP + H2O -> (ribonucleotide)n+m + CMP + diphosphate (about 60% activity with 0.1 mM CTP compared to GTP) [Coccidioides immitis, Coccidioides immitis RS]; (ribonucleotide)n-2',3'-cyclophosphate + 5'-hydroxy-(ribonucleotide)m + CTP + H2O -> (ribonucleotide)n+m + CMP + diphosphate (about 70% activity with 0.1 mM CTP compared to GTP) [Aspergillus fumigatus]; (ribonucleotide)n-2',3'-cyclophosphate + 5'-hydroxy-(ribonucleotide)m + GTP + H2O -> (ribonucleotide)n+m + GMP + diphosphate (about 75% activity with 0.01 mM GTP) [Coccidioides immitis, Coccidioides immitis RS]; (ribonucleotide)n-2',3'-cyclophosphate + 5'-hydroxy-(ribonucleotide)m + GTP + H2O -> (ribonucleotide)n+m + GMP + diphosphate (about 80% activity with 0.01 mM GTP) [Aspergillus fumigatus]; (ribonucleotide)n-2',3'-cyclophosphate + 5'-hydroxy-(ribonucleotide)m + UTP + H2O -> (ribonucleotide)n+m + UMP + diphosphate (about 60% activity with 0.1 mM UTP compared to GTP) [Coccidioides immitis, Coccidioides immitis RS]; (ribonucleotide)n-2',3'-cyclophosphate + 5'-hydroxy-(ribonucleotide)m + UTP + H2O -> (ribonucleotide)n+m + UMP + diphosphate (about 75% activity with 0.1 mM UTP compared to GTP) [Aspergillus fumigatus]
Cofactors: GTP (preferred cofactor) [Coccidioides immitis, Aspergillus fumigatus]
Metals and ions: Mg2+ (required) [Coccidioides immitis, Aspergillus fumigatus]
Function: physiological function (the enzyme operates during the unfolded protein response) [Coccidioides immitis, Aspergillus fumigatus]
Subunits: monomer (1 * 94200, calculated from amino acid sequence) [Aspergillus fumigatus]; monomer (1 * 942400, calculated from amino acid sequence) [Coccidioides immitis]
Cloning: expressed in a Saccharomyces cerevisiae trl1DELTA mutant [Coccidioides immitis, Aspergillus fumigatus]
Purification: His60 Ni Superflow resin column chromatography and Superose-200 gel filtration [Coccidioides immitis, Aspergillus fumigatus]
Names used: Trl1 [Coccidioides immitis, Aspergillus fumigatus]